Pathway figure: HRS cell and its cellular microenvironment
Paper: Hodgkin's Lymphomas: A Tumor Recognized by Its Microenvironment. S. Montes-Moreno. Adv Hematol. 2011;2011:142395. PMC2963118, Figure 2
Text mining of the figure suggests these Homo sapiens genes: CCL5, IFNG, STAT1, TAM

Caption: The HRS cell and its cellular microenvironment. Significant interactions with impact in patients outcome are depicted. Increased Galectin1 and IL-10 secreted by HRS (Hodgkin and Reed-Sternberg) cells lead to decreased TCL (T cytotoxic) and Th1 responses, together with a Treg increase which, in turn, suppresses both Th2 and PD1+ T cell activity [–]. PD1+CD4+ T cell activity is additionally suppressed by direct interations trough PD1-PD1L immunological synapse (T cell exhaustion) []. This leads to a decreased IFNγ production. Additionally, increased TAM (Tumor Associated Macrophages) contribute to T cell deletion trough STAT1 signaling pathway [, ].
